GRN (granulin precursor)
Homo sapiens, PhosphoSitePlus regulatory sites

Protein type: Secreted; Secreted, signal peptide
UniProt: P28799

Modified sites with a known effect (1):
- S81 phosphorylation: IFTVSGTsSCCPFPE | domain Granulin | function: molecular association, regulation | protein binding: TNF-R2 (disrupted); TNF-R1 (disrupted); TNFRSF25 (disrupted) | PMID 26005049
